Organism: Homo sapiens
Source: HGNC, mainclass

Members (6):
1. NSMCE1, NSMCE2, NSMCE3, NSMCE4A, SMC5, SMC6

Category: SMC5/6 complex